CpG ODN 1826
Homo sapiens, Comparative Toxicogenomics Database, MeSH C423449

CpG ODN 1826 results in increased expression of protein:
- CD86, IL12B (PMID 16890772)

Interactions in context:
- Particulate Matter analog inhibits the reaction [CpG ODN 1826 results in increased expression of CD86 protein] (PMID 16890772)
- Vehicle Emissions analog inhibits the reaction [CpG ODN 1826 results in increased expression of CD86 protein] (PMID 16890772)
